MNXR203447: reaction in the MetaNetX namespace

Reaction: reduced [NADPH--hemoprotein reductase] (MNXM1090405) + (24R)-24,25-dihydroxycucurbitadienol (MNXM1410706) + O2 (MNXM735438) = oxidized [NADPH--hemoprotein reductase] (MNXM1090406) + mogrol (MNXM745668) + H2O (WATER)
Not balanced or not checked.
Compounds:
- reduced [NADPH--hemoprotein reductase] (MNXM1090405; rheaG:11964)
- (24R)-24,25-dihydroxycucurbitadienol (MNXM1410706; chebi:229950), C30H52O3, charge 0, SMILES C[C@H](CC[C@@H](O)C(C)(C)O)[C@H]1CC[C@@]2(C)[C@@H]3CC=C4[C@@H](CC[C@H](O)C4(C)C)[C@]3(C)CC[C@]12C
- O2 (MNXM735438; chebi:15379), O2, charge 0, SMILES O=O
- oxidized [NADPH--hemoprotein reductase] (MNXM1090406; rheaG:11965)
- mogrol (MNXM745668; chebi:138974), C30H52O4, charge 0, SMILES C[C@H](CC[C@@H](O)C(C)(C)O)[C@H]1CC[C@@]2(C)[C@@H]3CC=C4[C@@H](CC[C@H](O)C4(C)C)[C@]3(C)[C@H](O)C[C@]12C
- H2O (WATER; mnx:WATER), H2O, charge 0, SMILES [H]O[H]

The same reaction in each source database:
- Rhea 81859: (24R)-24,25-dihydroxycucurbitadienol + reduced [NADPH--hemoprotein reductase] + O2 = mogrol + oxidized [NADPH--hemoprotein reductase] + H2O + H(+)
